POLR3C (Homo sapiens): relations recorded in Comparative Toxicogenomics Database

POLR3C is affected by 2,2',4,4'-Tetrabromodiphenyl ether [PMID 31675489]; 3,3',5,5'-tetrabromobisphenol A [PMID 31675489]; FR900359 [PMID 37730182]; Lactic Acid [PMID 30851411]; N(alpha)-methyl-L-tryptophan [PMID 31054353]; T-2 toxin [PMID 34581912]; acrylamide [PMID 32763439]; all-trans-retinoic acid [PMID 33167477]; atrazine [PMID 22378314]; bisphenol A [PMID 31675489]; cadmium atom [PMID 35301059]; cyclosporin A [PMID 20106945, 25562108]; decabromodiphenyl ether [PMID 31675489]; methyl methanesulfonate [PMID 23649840, 26011545]; methylarsonous acid [PMID 23487506]; perfluorononanoic acid [PMID 32588087]; phenobarbital [PMID 19159669]; quercetin [PMID 19207037]; sodium arsenite [PMID 28595984, 34032870]; tunicamycin [PMID 22378314]; valproic acid [PMID 29154799].